EC 1.14.13.4: melilotate 3-monooxygenase

Other names: 2-hydroxyphenylpropionate hydroxylase; melilotate hydroxylase; melilotic hydroxylase
Class: Oxidoreductases (EC 1.-.-.-) > Acting on paired donors, with incorporation or reduction of molecular oxygen. The oxygen incorporated need not be derived from O2 (EC 1.14.-.-) > With NADH or NADPH as one donor, and incorporation of one atom of oxygen (EC 1.14.13.-)
Reaction catalysed:
- 3-(2-hydroxyphenyl)propanoate + NADH + O2 + H(+) = 3-(2,3-dihydroxyphenyl)propanoate + NAD(+) + H2O
Rhea reactions: 3-(2-hydroxyphenyl)propanoate + NADH + O2 + H(+) = 3-(2,3-dihydroxyphenyl)propanoate + NAD(+) + H2O (RHEA:17669)
